EC 4.2.3.128: beta-cubebene synthase

Reaction catalysed:
- (2E,6E)-farnesyl diphosphate = beta-cubebene + diphosphate
Comments:
- Isolated from the fungus Coprinus cinereus.
- The enzyme also forms (+)-delta-cadinene, beta-copaene, (+)-sativene and traces of several other sequiterpenoids.
- It is found in many higher plants such as Magnolia grandiflora (Southern Magnolia) together with germacrene A.
- See EC 4.2.3.13 EC 4.2.3.127 EC 4.2.3.129 and EC 4.2.3.23.
Class: Lyases (EC 4.-.-.-) > Carbon-oxygen lyases (EC 4.2.-.-) > Acting on phosphates (EC 4.2.3.-)
Rhea reactions: (2E,6E)-farnesyl diphosphate = beta-cubebene + diphosphate (RHEA:32019)
Cofactors recorded on its proteins: Mg(2+) (5)
Pathways recorded on its proteins:
- Secondary metabolite biosynthesis; terpenoid biosynthesis (2)

Swiss-Prot proteins (5 in 5 organisms):
- Cananga odorata (Ylang-ylang tree) (Uvaria odorata): TPS2 (A0A7G5KLV1)
- Coprinopsis cinerea (strain Okayama-7 / 130 / ATCC MYA-4618 / FGSC 9003) (Inky cap fungus) (Hormographiella aspergillata): COP4 (A8NU13)
- Magnolia grandiflora (Southern magnolia): B3TPQ6
- Postia placenta (strain ATCC 44394 / Madison 698-R) (Brown rot fungus) (Poria monticola): STS-10 (B8PD44)
- Psilocybe cubensis (Psychedelic mushroom) (Stropharia cubensis): cubA (A0A8H8CMW1)
